MNXR176950: RXN-7262.c

Reaction: methylamine + acetyl phosphate + H2O = sarcosine + phosphate
Not balanced or not checked.
Compounds:
- methylamine (MNXM255; chebi:59338), CH6N, charge 1, SMILES [H]C([H])([H])[N+]([H])([H])[H]
- acetyl phosphate (MNXM280; chebi:22191), C2H3O5P, charge -2, SMILES CC(=O)OP(=O)([O-])[O-]
- H2O (WATER; mnx:WATER), H2O, charge 0, SMILES [H]O[H]
- sarcosine (MNXM300; chebi:57433), C3H7NO2, charge 0, SMILES C[NH2+]CC(=O)[O-]
- phosphate (MNXM9; chebi:43474), HO4P, charge -2, SMILES [H]OP(=O)([O-])[O-]
EC numbers: 1.4.4.-

The same reaction in each source database:
- ModelSEED rxn24277 (RXN-7262.c): Phosphate + 3 H+ + Sarcosine = H2O + Methanamine + Acetylphosphate
